MNXR165457: polynucleotide adenylyltransferase

Reaction: RNA(n) + ATP = diphosphate + RNA(n)-3'-adenine ribonucleotide
Not balanced or not checked.
EC numbers: 2.7.7.19 (polynucleotide adenylyltransferase)

The same reaction in each source database:
- Rhea 11332: RNA(n) + ATP = RNA(n)-3'-adenine ribonucleotide + diphosphate
